Ranbp2 (MGI:MGI:894323)
GO-CAM causal activity model. Organism: Mus musculus.

Annotated activities:
- Ranbp2 has kinase activator activity; input Hk1 [direct assay: PMID 17069463]
- Ranbp2 acts causally upstream of or within regulation of gluconeogenesis (part of intracellular glucose homeostasis) [mutant phenotype: PMID 17069463]
- Ranbp2 has protein binding; input Cox11 [physical interaction: PMID 17069463]